Pathway: malonyl-CoA biosynthesis
Organism: Burkholderia orbicola (strain MC0-3)

Class: Lipid metabolism

Sub-pathway: malonyl-CoA from acetyl-CoA
Step 1 of 1: Acetyl-coenzyme A carboxylase carboxyl transferase subunit alpha, gene accA (Bcenmc03_2095), UniProt B1JUK6, EC 2.1.3.15
  N(6)-carboxybiotinyl-L-lysyl-[protein] + acetyl-CoA = N(6)-biotinyl-L-lysyl-[protein] + malonyl-CoA [RHEA:54728]
  Location: Cytoplasm
  Evidence for the pathway: by sequence model
